Reaction: ATP + NADH <-> NADPH + ADP (SABIO-RK)

Escherichia coli: NADH kinase (EC 2.7.1.86), nadK (P0A7B3). Source: Molecular conversion of NAD kinase to NADH kinase through single amino acid residue substitution (PMID 15855156).
  NADH + ATP => NADPH + ADP; concentration(ATP) 0.005 M, concentration(Enzyme) 0.02 mg/ml, Km(NADH) 0.00213 ± 9.8e-05 M, Vmax 1.7e-06 ± 8e-08 mol s^-1 g^-1
  ATP + NADH => NADPH + ADP; Vmax 1.633e-06 ± 6.833e-08 mol s^-1 g^-1, concentration(Enzyme) 0.02 mg/ml, concentration(NADH) 0.0025 M, Km(ATP) 0.00025 ± 8e-06 M
Micrococcus luteus: NADH kinase (EC 2.7.1.86), Q8VUL9. Source: Molecular conversion of NAD kinase to NADH kinase through single amino acid residue substitution (PMID 15855156).
  NADH + ATP => ADP + NADPH; rate law Michaelis-Menten; recombinant; pH 7, 37 °C; concentration(unknown compound) 0.004 mg/ml, Km(ATP) 0.00032 ± 6e-06 M, Vmax 0.0001442 ± 4.85e-06 mol s^-1 g^-1, concentration(NADH) 0.0025 M
  ATP + NADH => ADP + NADPH; rate law Michaelis-Menten; recombinant; pH 7, 37 °C; Vmax 0.0001545 ± 4.467e-06 mol s^-1 g^-1, concentration(ATP) 0.005 M, concentration(unknown compound) 0.004 mg/ml, Km(NADH) 0.00045 ± 1.2e-05 M
  ATP + NADH => NADPH + ADP; Vmax 2.767e-05 ± 1.1e-06 mol s^-1 g^-1, Km(NADH) 0.00074 ± 2.3e-05 M, concentration(Enzyme) 0.03 mg/ml, concentration(ATP) 0.005 M
  ATP + NADH => NADPH + ADP; Vmax 2.417e-05 ± 9.833e-07 mol s^-1 g^-1, concentration(NADH) 0.0025 M, concentration(Enzyme) 0.03 mg/ml, Km(ATP) 0.00047 ± 1.1e-05 M